Curated chemical-gene interactions, Comparative Toxicogenomics Database (part 24 of 50)
Organism: Mus musculus

- luteolin-7-O-glucuronide inhibits the reaction [the compound results in increased expression of NFKB1 mRNA] (PMID 27170112)
- LY 311727 inhibits the reaction [the compound results in increased localization of [RELA protein co-treated with NFKB1 protein]] (PMID 11094054)
- Melatonin inhibits the reaction [the compound results in increased localization of and results in increased activity of NFKB1 protein] (PMID 21158907)
- Melitten inhibits the reaction [the compound results in increased localization of and results in increased activity of NFKB1 protein] (PMID 15529353)
- Melitten inhibits the reaction [the compound results in increased localization of NFKB1 protein] (PMID 18507870)
- methyldithiocarbamate inhibits the reaction [the compound results in increased expression of NFKB1 mRNA] (PMID 24056979)
- monotropein inhibits the reaction [the compound affects the localization of NFKB1 protein] (PMID 23261679)
- N-(4-O-glycerol-3-methoxybenzyl)nonivamide inhibits the reaction [the compound affects the localization of NFKB1 protein] (PMID 17855475)
- nonylphenol inhibits the reaction [the compound results in increased activity of NFKB1 protein] (PMID 17015962)
- octachlorostyrene inhibits the reaction [the compound results in increased activity of NFKB1 protein] (PMID 17015962)
- Pentachlorophenol inhibits the reaction [the compound results in increased activity of NFKB1 protein] (PMID 17015962)
- [Pertussis Toxin co-treated with Dithiothreitol] inhibits the reaction [Aspirin inhibits the reaction [the compound promotes the reaction [[RELA protein co-treated with NFKB1 protein] binds to TNF promoter]]] (PMID 9281604)
- phenethyl isothiocyanate inhibits the reaction [the compound results in increased expression of NFKB1 mRNA] (PMID 20423518)
- Plant Extracts affects the reaction [the compound affects the localization of NFKB1 protein] (PMID 22082064)
- protosappanin A inhibits the reaction [the compound affects the localization of and results in increased activity of NFKB1 protein] (PMID 23000519)
- pyrazolanthrone inhibits the reaction [Bee Venoms inhibits the reaction [the compound results in increased localization of NFKB1 protein]] (PMID 18507870)
- pyrazolanthrone inhibits the reaction [Melitten inhibits the reaction [the compound results in increased localization of NFKB1 protein]] (PMID 18507870)
- quercetin 3-O-(2''-galloyl)glucopyranoside inhibits the reaction [the compound affects the localization of and results in increased activity of [RELA protein binds to NFKB1 protein]] (PMID 17855110)
- quercetin 3-O-beta-(2''-galloyl)-rhamnopyranoside inhibits the reaction [the compound results in increased activity of [NFKB1 protein binds to NFKB1 protein]] (PMID 15896337)
- quercetin 3-O-beta-(2''-galloyl)-rhamnopyranoside inhibits the reaction [the compound results in increased activity of [NFKB1 protein binds to RELA protein]] (PMID 15896337)
- Quercetin inhibits the reaction [the compound results in increased activity of NFKB1 protein] (PMID 16171798)
- Quercetin inhibits the reaction [the compound results in increased activity of [NFKB1 protein co-treated with NFKB1 protein]] (PMID 10086329)
- Resveratrol inhibits the reaction [the compound results in increased activity of and results in increased localization of NFKB1 protein] (PMID 10188978)
- selenomethylselenocysteine inhibits the reaction [the compound results in increased localization of NFKB1 protein] (PMID 21213327)
- shogaol inhibits the reaction [the compound affects the localization of NFKB1 protein] (PMID 18683823)
- shogaol inhibits the reaction [the compound results in increased activity of [NFKB1 protein binds to RELA protein]] (PMID 18683823)
- Simazine inhibits the reaction [the compound results in increased activity of NFKB1 protein] (PMID 17015962)
- Simvastatin inhibits the reaction [the compound affects the localization of [RELA protein binds to NFKB1 protein]] (PMID 21925249)
- sinapinic acid inhibits the reaction [the compound affects the localization of NFKB1 protein] (PMID 18841975)
- Sodium Salicylate inhibits the reaction [the compound promotes the reaction [[RELA protein co-treated with NFKB1 protein] binds to TNF promoter]] (PMID 9281604)
- soyasaponin Ab inhibits the reaction [the compound affects the localization of NFKB1 protein] (PMID 22060784)
- sulforaphane inhibits the reaction [the compound promotes the reaction [NFKB1 protein binds to RELA protein]] (PMID 16890772)
- Tetrachlorodibenzodioxin inhibits the reaction [[the compound binds to and results in increased activity of TLR4 protein] which results in increased activity of NFKB1 protein] (PMID 21097750)
- Tosylphenylalanyl Chloromethyl Ketone inhibits the reaction [the compound results in increased localization of [RELA protein co-treated with NFKB1 protein]] (PMID 11094054)
- zinc protoporphyrin inhibits the reaction [Simvastatin inhibits the reaction [the compound affects the localization of [RELA protein binds to NFKB1 protein]]] (PMID 21925249)
- Ziram inhibits the reaction [the compound results in increased activity of NFKB1 protein] (PMID 17015962)
- [Eicosapentaenoic Acid co-treated with procyanidin B3] inhibits the reaction [the compound results in increased expression of NFKB2 mRNA] (PMID 22169119)
- [the compound binds to and results in increased activity of TLR4 protein] which results in increased activity of NFKB2 protein (PMID 21097750)
- phenethyl isothiocyanate inhibits the reaction [the compound results in increased expression of NFKB2 mRNA] (PMID 20423518)
- Tetrachlorodibenzodioxin promotes the reaction [[the compound binds to and results in increased activity of TLR4 protein] which results in increased activity of NFKB2 protein] (PMID 21097750)
- 17-hydroxyjolkinolide B inhibits the reaction [the compound results in increased degradation of NFKBIA protein] (PMID 22080918)
- 1-bromopropane inhibits the reaction [the compound results in increased degradation of NFKBIA protein] (PMID 16815550)
- 1-dodecylsulfonyl-5N,6O-oxomethylidenenojirimycin inhibits the reaction [the compound results in increased degradation of NFKBIA protein] (PMID 29191728)
- [2,4,5,2',4',5'-hexachlorobiphenyl co-treated with PCB 180 co-treated with 2,4,5,2',5'-pentachlorobiphenyl] inhibits the reaction [the compound results in increased degradation of NFKBIA protein] (PMID 26141388)
- [2,4,5,2',4',5'-hexachlorobiphenyl co-treated with PCB 180] inhibits the reaction [the compound results in increased degradation of NFKBIA protein] (PMID 26141388)
- [2,4,5,2',5'-pentachlorobiphenyl co-treated with 2,4,5,2',4',5'-hexachlorobiphenyl] inhibits the reaction [the compound results in increased degradation of NFKBIA protein] (PMID 26141388)
- [2,4,5,2',5'-pentachlorobiphenyl co-treated with PCB 180] inhibits the reaction [the compound results in increased degradation of NFKBIA protein] (PMID 26141388)
- 3-(3-pyridinyl)-1-(4-pyridinyl)-2-propen-1-one inhibits the reaction [the compound results in increased degradation of NFKBIA protein] (PMID 30776389)
- 3-(4-methylphenylsulfonyl)-2-propenenitrile inhibits the reaction [the compound results in increased degradation of NFKBIA protein] (PMID 24244327)
- 3-methylcatechol inhibits the reaction [the compound results in increased degradation of NFKBIA protein] (PMID 18499097)
- 3-methylquercetin inhibits the reaction [the compound results in increased phosphorylation of and results in increased degradation of NFKBIA protein] (PMID 23774260)
- 3-O-beta-D-glucopyranosyl-spinasterol inhibits the reaction [the compound results in increased phosphorylation of NFKBIA protein] (PMID 22595195)
- 4-(4-fluorophenyl)sulfonyl-5-methylthio-2-phenyloxazole analog inhibits the reaction [the compound results in increased phosphorylation of NFKBIA protein] (PMID 29650965)
- 4-(4-fluorophenyl)sulfonyl-5-methylthio-2-phenyloxazole inhibits the reaction [the compound results in increased phosphorylation of NFKBIA protein] (PMID 29650965)
- 4-hydroxy-2-nonenal inhibits the reaction [the compound results in increased degradation of NFKBIA protein] (PMID 19627980)
- 4-methylbenzaldehyde analog inhibits the reaction [the compound results in increased phosphorylation of and results in increased degradation of NFKBIA protein] (PMID 27569861)
- 4-phenylbutyric acid inhibits the reaction [the compound results in increased phosphorylation of NFKBIA protein] (PMID 28245985)
- 5,7-dihydroxy-6-methoxy-2-phenylchromen-4-one analog inhibits the reaction [the compound results in increased phosphorylation of and results in increased degradation of NFKBIA protein] (PMID 22101131)
- 6alpha-ethyl-23(S)-methylcholic acid inhibits the reaction [the compound results in increased phosphorylation of NFKBIA protein] (PMID 32738331)
- aciculatin inhibits the reaction [the compound results in increased degradation of NFKBIA protein] (PMID 21548916)
- alachlor inhibits the reaction [the compound results in increased degradation of NFKBIA protein] (PMID 15907790)
- allylpyrocatechol inhibits the reaction [the compound results in increased phosphorylation of and results in increased degradation of NFKBIA protein] (PMID 18602073)
- alternaramide inhibits the reaction [the compound results in increased phosphorylation of and results in increased degradation of NFKBIA protein] (PMID 26620692)
- apigenin-6,8-di-C-glycopyranoside inhibits the reaction [the compound results in decreased expression of NFKBIA protein] (PMID 31350693)
- Apigenin inhibits the reaction [the compound results in increased phosphorylation of NFKBIA protein] (PMID 16934226)
- arctigenin inhibits the reaction [the compound results in increased phosphorylation of NFKBIA protein] (PMID 21048310)
- arctiin inhibits the reaction [the compound results in increased phosphorylation of NFKBIA protein] (PMID 21048310)
- aristolochic acid I inhibits the reaction [the compound results in increased phosphorylation of NFKBIA protein] (PMID 21291967)
- asarone inhibits the reaction [the compound results in increased phosphorylation of NFKBIA protein] (PMID 25066769)
- astragalin inhibits the reaction [the compound results in increased degradation of NFKBIA protein] (PMID 22210036)
- Auranofin inhibits the reaction [the compound results in increased degradation of NFKBIA protein] (PMID 10820281)
- aureusidin inhibits the reaction [the compound results in increased phosphorylation of NFKBIA protein] (PMID 31790703)
- baicalein inhibits the reaction [[the compound co-treated with Galactosamine] results in decreased expression of NFKBIA protein] (PMID 20850421)
- Bee Venoms inhibits the reaction [the compound results in increased degradation of NFKBIA protein] (PMID 17570326)
- Bee Venoms inhibits the reaction [the compound results in increased phosphorylation of NFKBIA protein] (PMID 15529353)
- benzyloxycarbonylleucyl-leucyl-leucine aldehyde inhibits the reaction [the compound results in decreased expression of NFKBIA protein] (PMID 12185005)
- benzyloxycarbonylleucyl-leucyl-leucine aldehyde inhibits the reaction [the compound results in increased degradation of NFKBIA protein] (PMID 11543732, 25780039)
- Berberine inhibits the reaction [the compound results in increased phosphorylation of NFKBIA protein] (PMID 21963898)
- Bile Acids and Salts analog inhibits the reaction [the compound results in increased phosphorylation of NFKBIA protein] (PMID 32738331)
- bis(3-hydroxyphenyl) diselenide inhibits the reaction [the compound results in increased degradation of NFKBIA protein] (PMID 19298695)
- bisdemethoxycurcumin inhibits the reaction [the compound results in decreased expression of NFKBIA protein] (PMID 38056805)
- bisdemethoxycurcumin inhibits the reaction [the compound results in increased phosphorylation of and results in increased degradation of NFKBIA protein] (PMID 18449507)
- Carticaine inhibits the reaction [the compound results in increased phosphorylation of NFKBIA protein] (PMID 32687258)
- catechol inhibits the reaction [the compound results in increased degradation of NFKBIA protein] (PMID 18499097)
- cavidine inhibits the reaction [the compound results in decreased expression of NFKBIA protein] (PMID 26102009)
- Chalcone analog inhibits the reaction [the compound results in increased phosphorylation of and results in increased degradation of NFKBIA protein] (PMID 22155221)
- cinnamaldehyde inhibits the reaction [the compound results in increased phosphorylation of NFKBIA protein] (PMID 20467561)
- [Cisplatin promotes the reaction [the compound binds to TLR4 protein]] which results in increased phosphorylation of NFKBIA protein (PMID 21148032)
- citronellol inhibits the reaction [the compound results in increased degradation of NFKBIA protein] (PMID 20506077)
- coagulin-L inhibits the reaction [the compound results in increased degradation of NFKBIA protein] (PMID 27568862)
- cordycepin inhibits the reaction [the compound results in increased degradation of NFKBIA protein] (PMID 25342887)
- cordycepin inhibits the reaction [the compound results in increased phosphorylation of NFKBIA protein] (PMID 16899239)
- cudratricusxanthone A inhibits the reaction [the compound results in decreased expression of NFKBIA protein] (PMID 31350693)
- Curcumin inhibits the reaction [the compound results in decreased expression of NFKBIA protein] (PMID 38056805)
- daidzein inhibits the reaction [the compound results in increased degradation of NFKBIA protein] (PMID 21972936)
- dehydrodiisoeugenol inhibits the reaction [the compound results in increased phosphorylation of and results in increased degradation of NFKBIA protein] (PMID 15639233)
- demethoxycurcumin inhibits the reaction [the compound results in increased phosphorylation of and results in increased degradation of NFKBIA protein] (PMID 18449507)
- Dexamethasone inhibits the reaction [the compound results in increased degradation of NFKBIA protein] (PMID 27568862)
- Dexamethasone inhibits the reaction [the compound results in increased phosphorylation of NFKBIA protein] (PMID 30145653, 32687258, 33140555)
- diallyl disulfide inhibits the reaction [[Ethanol co-treated with the compound] results in increased expression of NFKBIA protein modified form] (PMID 35526736)
- dimemorfan inhibits the reaction [the compound results in increased degradation of NFKBIA protein] (PMID 18500357)
- dimethylacetamide inhibits the reaction [the compound results in increased degradation of NFKBIA protein] (PMID 27782292)
- diosmetin inhibits the reaction [the compound results in increased phosphorylation of NFKBIA protein] (PMID 16934226)
- Dipyridamole inhibits the reaction [the compound results in increased phosphorylation of and results in increased degradation of NFKBIA protein] (PMID 16765938)
- [Drugs, Chinese Herbal co-treated with niuhuang] inhibits the reaction [the compound results in increased phosphorylation of NFKBIA protein] (PMID 23256447)
- [Drugs, Chinese Herbal co-treated with Selenium] inhibits the reaction [the compound results in increased phosphorylation of and results in increased degradation of NFKBIA protein] (PMID 24626144)
- Eicosapentaenoic Acid promotes the reaction [the compound results in increased expression of NFKBIA mRNA] (PMID 22169119)
- ent-1,3,6,11-tetrahydroxykaur-16-ene-15-one 3,11-diacetate inhibits the reaction [the compound affects the localization of and affects the activity of NFKBIA protein] (PMID 17541474)
- epimuqubilin A inhibits the reaction [the compound results in increased degradation of NFKBIA protein] (PMID 22180763)
- eriodictyol inhibits the reaction [the compound results in increased degradation of NFKBIA protein] (PMID 21544733)
- erythraline inhibits the reaction [the compound results in increased degradation of NFKBIA protein] (PMID 23902980)
- [Ethanol co-treated with the compound] results in increased expression of NFKBIA protein modified form (PMID 35526736)
- ethyl N-allyl-N-(2-methyl-3-(4-(4-amidinophenoxycarbonyl)phenyl)propenoyl)aminoacetate methanesulfonate inhibits the reaction [the compound results in increased phosphorylation of NFKBIA protein] (PMID 20023007)
- Eugenol inhibits the reaction [the compound results in increased phosphorylation of and results in increased degradation of NFKBIA protein] (PMID 12963494)
- ferulic acid inhibits the reaction [the compound results in increased phosphorylation of NFKBIA protein] (PMID 33140555)
- flavokawain A inhibits the reaction [the compound results in increased degradation of NFKBIA protein] (PMID 23727179)
- Fluoxetine inhibits the reaction [the compound results in increased degradation of NFKBIA protein] (PMID 21575647)
- formic acid inhibits the reaction [the compound results in increased degradation of NFKBIA protein] (PMID 11350798)
- formononetin inhibits the reaction [the compound results in increased phosphorylation of NFKBIA protein] (PMID 39855309)
- Fulvestrant inhibits the reaction [notoginsenoside R1 inhibits the reaction [the compound results in decreased expression of NFKBIA protein]] (PMID 23170834)
- geraniol inhibits the reaction [the compound results in increased degradation of NFKBIA protein] (PMID 20506077)
- Glucosamine analog inhibits the reaction [the compound results in increased expression of NFKBIA protein modified form] (PMID 18205790)
- Glucosamine inhibits the reaction [the compound results in increased phosphorylation of NFKBIA protein] (PMID 19098112)
- glyceryl-isoeugenol inhibits the reaction [the compound results in increased phosphorylation of NFKBIA protein] (PMID 21658309)
- glycyrol inhibits the reaction [the compound results in increased phosphorylation of and results in increased degradation of NFKBIA protein] (PMID 18666753)
- GW 506033X inhibits the reaction [the compound results in increased phosphorylation of NFKBIA protein] (PMID 27718290)
- helenalin inhibits the reaction [the compound results in increased phosphorylation of NFKBIA protein] (PMID 21048310)
- homoeriodictyol inhibits the reaction [the compound results in increased phosphorylation of NFKBIA protein] (PMID 31850465)
- hydroquinone inhibits the reaction [the compound results in increased phosphorylation of NFKBIA protein] (PMID 20054000)
- icariin inhibits the reaction [the compound results in increased phosphorylation of and results in increased degradation of NFKBIA protein] (PMID 20686223)
- Indirubin E804 inhibits the reaction [the compound results in increased expression of NFKBIA mRNA] (PMID 23107598)
- isoeugenol inhibits the reaction [the compound results in increased degradation of NFKBIA protein] (PMID 17698059)
- Isothiocyanates inhibits the reaction [the compound results in increased phosphorylation of and results in increased degradation of NFKBIA protein] (PMID 19159619)
- [kaempferol-3-O-rutinoside co-treated with VEGFC protein] inhibits the reaction [the compound results in increased phosphorylation of NFKBIA protein] (PMID 33157413)
- kaempferol 7-O-glucoside inhibits the reaction [the compound results in increased phosphorylation of NFKBIA protein] (PMID 29470957)
- kaempferol inhibits the reaction [the compound results in increased phosphorylation of NFKBIA protein] (PMID 36243145)
- licochalcone B analog inhibits the reaction [the compound results in increased degradation of NFKBIA protein] (PMID 25451593)
- linderalactone inhibits the reaction [the compound results in increased phosphorylation of and results in increased degradation of NFKBIA protein] (PMID 37741124)
- the compound affects the localization of and affects the activity of NFKBIA protein (PMID 17541474)
- [the compound co-treated with Galactosamine] results in decreased expression of NFKBIA protein (PMID 20850421)
- [the compound co-treated with TLR4] results in increased phosphorylation of NFKBIA protein (PMID 22118570)
- [the compound co-treated with trovafloxacin] results in increased expression of NFKBIA mRNA (PMID 32035082)
- the compound inhibits the reaction [Indirubin E804 results in decreased expression of NFKBIA mRNA] (PMID 23107598)
- the compound results in decreased expression of and results in increased phosphorylation of NFKBIA protein (PMID 17322126, 23735482, 37741537)
- the compound results in increased degradation of and results in increased phosphorylation of NFKBIA protein (PMID 19135555, 20923188, 24453940)
- the compound results in increased phosphorylation of and results in increased degradation of NFKBIA protein (PMID 10188978, 12619901, 12963494)
- lipoxin A4 inhibits the reaction [the compound results in increased degradation of NFKBIA protein] (PMID 21831303)
- luteolin-7-O-glucuronide inhibits the reaction [the compound results in increased phosphorylation of and results in increased degradation of NFKBIA protein] (PMID 32187984)
- Luteolin inhibits the reaction [the compound results in increased phosphorylation of NFKBIA protein] (PMID 16934226, 37390879)
- macrosphelide B inhibits the reaction [the compound results in increased phosphorylation of NFKBIA protein] (PMID 37777167)
- Melitten inhibits the reaction [the compound results in increased degradation of NFKBIA protein] (PMID 17570326)
- Melitten inhibits the reaction [the compound results in increased phosphorylation of NFKBIA protein] (PMID 15529353, 17067557)
- Mercaptoethanol inhibits the reaction [linderalactone inhibits the reaction [the compound results in increased phosphorylation of and results in increased degradation of NFKBIA protein]] (PMID 37741124)
- MK615 extract inhibits the reaction [the compound results in increased degradation of NFKBIA protein] (PMID 1970628)
- monotropein inhibits the reaction [the compound results in increased phosphorylation of NFKBIA protein] (PMID 23261679)
- N-(4-O-glycerol-3-methoxybenzyl)nonivamide inhibits the reaction [the compound results in increased degradation of NFKBIA protein] (PMID 17855475)
- narciclasine inhibits the reaction [the compound results in increased degradation of and results in increased phosphorylation of NFKBIA protein] (PMID 30738987)
- naringenin inhibits the reaction [the compound results in increased phosphorylation of and results in increased degradation of NFKBIA protein] (PMID 10188978)
- notoginsenoside R1 inhibits the reaction [the compound results in decreased expression of NFKBIA protein] (PMID 23170834)
- nuciferine inhibits the reaction [the compound results in increased phosphorylation of NFKBIA protein] (PMID 29311940, 30145653)
- patchouli alcohol inhibits the reaction [the compound results in increased degradation of NFKBIA protein] (PMID 23348408)
- phenethyl isothiocyanate inhibits the reaction [the compound results in increased expression of NFKBIA mRNA] (PMID 20423518)
- Plant Extracts inhibits the reaction [the compound affects the localization of NFKBIA protein] (PMID 23246826)
- Plant Extracts inhibits the reaction [the compound results in increased phosphorylation of and results in increased degradation of NFKBIA protein] (PMID 21989142)
- Plant Extracts inhibits the reaction [the compound results in increased phosphorylation of NFKBIA protein] (PMID 21375325, 23352929)
- Plant Oils inhibits the reaction [the compound results in increased degradation of NFKBIA protein] (PMID 28906110)
- Plant Oils promotes the reaction [the compound results in increased phosphorylation of NFKBIA protein] (PMID 28906110)
- praeruptorin A inhibits the reaction [the compound results in increased degradation of NFKBIA protein] (PMID 20842678)
- prosapogenin D methyl ester inhibits the reaction [the compound results in increased phosphorylation of and results in increased degradation of NFKBIA protein] (PMID 18981583)
- pyrazole analog inhibits the reaction [the compound results in increased phosphorylation of NFKBIA protein] (PMID 33094891)
- Quercetin analog inhibits the reaction [the compound results in increased degradation of NFKBIA protein] (PMID 20417174)
- Quercetin inhibits the reaction [the compound results in decreased expression of and results in increased phosphorylation of NFKBIA protein] (PMID 23735482)
- Quercetin inhibits the reaction [the compound results in increased degradation of NFKBIA protein] (PMID 17855110, 20417174, 24040572)
- Quercetin inhibits the reaction [the compound results in increased phosphorylation of and results in increased degradation of NFKBIA protein] (PMID 12619901)
- Quercetin inhibits the reaction [the compound results in increased phosphorylation of NFKBIA protein] (PMID 16934226)
- Raloxifene Hydrochloride inhibits the reaction [the compound results in increased phosphorylation of NFKBIA protein] (PMID 31470850)
- Resveratrol inhibits the reaction [[the compound co-treated with TLR4] results in increased phosphorylation of NFKBIA protein] (PMID 22118570)
- Resveratrol inhibits the reaction [the compound results in increased degradation of NFKBIA protein] (PMID 15589480)
- Resveratrol inhibits the reaction [the compound results in increased phosphorylation of and results in increased degradation of NFKBIA protein] (PMID 10188978)
- Resveratrol inhibits the reaction [the compound results in increased phosphorylation of NFKBIA protein] (PMID 22118570, 22363816)
- rhoifolin inhibits the reaction [the compound results in increased phosphorylation of NFKBIA protein] (PMID 32617861)
- salvin inhibits the reaction [the compound results in increased phosphorylation of NFKBIA protein] (PMID 21375325)
- sanggenone C inhibits the reaction [the compound results in increased phosphorylation of and results in increased degradation of NFKBIA protein] (PMID 21612567)
- sanggenon O inhibits the reaction [the compound results in increased phosphorylation of and results in increased degradation of NFKBIA protein] (PMID 21612567)
- scolymoside inhibits the reaction [the compound results in decreased expression of NFKBIA protein] (PMID 31350693)
- scutellarein tetramethyl ether inhibits the reaction [the compound results in increased phosphorylation of NFKBIA protein] (PMID 23535395)
- SFRP5 protein affects the reaction [Raloxifene Hydrochloride inhibits the reaction [the compound results in increased phosphorylation of NFKBIA protein]] (PMID 31470850)
- shogaol inhibits the reaction [the compound results in increased phosphorylation of and results in increased degradation of NFKBIA protein] (PMID 18683823)
- Silymarin inhibits the reaction [[the compound co-treated with Galactosamine] results in decreased expression of NFKBIA protein] (PMID 20850421)
- Simvastatin inhibits the reaction [the compound results in increased degradation of NFKBIA protein] (PMID 21925249)
- sinapinic acid inhibits the reaction [the compound results in increased phosphorylation of and results in increased degradation of NFKBIA protein] (PMID 18841975)
- Sirolimus inhibits the reaction [the compound results in increased phosphorylation of NFKBIA protein] (PMID 18789402)
- sodium arsenite inhibits the reaction [the compound results in increased degradation of NFKBIA protein] (PMID 16243048, 23106696)
- sodium arsenite promotes the reaction [the compound results in increased expression of NFKBIA mRNA] (PMID 16243048)
- sophocarpine inhibits the reaction [the compound results in increased phosphorylation of NFKBIA protein] (PMID 21978812)
- sophoricoside inhibits the reaction [the compound results in decreased expression of and results in increased phosphorylation of NFKBIA protein] (PMID 37741537)
- soyasaponin Ab inhibits the reaction [the compound results in increased degradation of and results in increased phosphorylation of NFKBIA protein] (PMID 22060784)
- soyasaponin I inhibits the reaction [the compound results in increased degradation of and results in increased phosphorylation of NFKBIA protein] (PMID 20923188)
- Sterols inhibits the reaction [the compound results in increased phosphorylation of NFKBIA protein] (PMID 33631283)
- Sulfasalazine inhibits the reaction [the compound results in increased phosphorylation of NFKBIA protein] (PMID 16934226)
- tanshinone analog inhibits the reaction [the compound results in increased phosphorylation of NFKBIA protein] (PMID 29906494)
- timosaponin B-II inhibits the reaction [the compound results in increased phosphorylation of NFKBIA protein] (PMID 26540118)
- TLR4 protein promotes the reaction [the compound results in increased phosphorylation of NFKBIA protein] (PMID 21125213)
- TNFAIP3 protein affects the reaction [the compound results in increased degradation of and results in increased phosphorylation of NFKBIA protein] (PMID 24453940)
- Tosylphenylalanyl Chloromethyl Ketone inhibits the reaction [the compound results in increased phosphorylation of and results in increased degradation of NFKBIA protein] (PMID 18449507, 18666753)
- trilobatin inhibits the reaction [the compound results in increased degradation of NFKBIA protein] (PMID 25053100)
- VEGFC protein inhibits the reaction [the compound results in increased phosphorylation of NFKBIA protein] (PMID 33157413)
- vitisin A inhibits the reaction [the compound results in increased degradation of and results in increased phosphorylation of NFKBIA protein] (PMID 19135555)
- Wortmannin inhibits the reaction [notoginsenoside R1 inhibits the reaction [the compound results in decreased expression of NFKBIA protein]] (PMID 23170834)
- zinc protoporphyrin inhibits the reaction [Simvastatin inhibits the reaction [the compound results in increased degradation of NFKBIA protein]] (PMID 21925249)
- alachlor inhibits the reaction [the compound results in increased degradation of NFKBIB protein] (PMID 15907790)

Compound: Lipopolysaccharides (MeSH D008070)
